# Neomycin Action Pathway (SMP0000256, PW000354)

Organism: Homo sapiens
Category: Metabolite Pathway / Drug Action

## Summary
Neomycin is a member of the aminoglycoside family of antibiotics. As an aminoglycoside, neomycin can effectively against a wide variety of pathogenic bacteria such as E.coli, Citrobacter sp., etc. Neomycin can also effectively against Hemophilus influenzae, Salmonella sp. and others in vitro. However, netilmicin are ineffective against anaerobic bacteria, fungi and viruses. Neomycin binds irreversibly to the bacterial 30S ribosomal subunit protein and 16S rRNA and prevents the formation of the initiation complex with messenger RNA. More specifically, neomycin binds four nucleotides of the 16S rRNA and a single amino acid of protein S12. This interferes with the decoding site in the vicinity of nucleotide 1400 in 16S rRNA of the 30S subunit. This region interacts with the wobble base of the anticodon of tRNA. Binding of netilmicin can cause misreading of mRNA which result in insertion of incorrect amino acids to polypeptide. This lead to nonfunctional or toxic peptides of protein complex.

## Proteins
Bacterial Ribosome (rplS, P0A7K6)

## Metabolites
Adenosine monophosphate; Adenosine triphosphate; Neomycin; Pyrophosphate

## Reactions
1. Adenosine triphosphate => Adenosine monophosphate + Pyrophosphate

## Regulation
Inhibition (-): Bacterial Ribosome (rplS) [Cytoplasm]; Neomycin [Cytoplasm]; Neomycin inhibits Bacterial Ribosome

## Linked pathways
Neomycin inhibits Bacterial Ribosome